Pathway: peptidyl-diphthamide biosynthesis
Organism: Bos taurus (Bovine)

Class: Protein modification

Member: DnaJ homolog subfamily C member 24, gene DNAJC24, UniProt Q0VBY7
  Location: Cytoplasm, cytoskeleton
  Function: Stimulates the ATPase activity of several Hsp70-type chaperones. This ability is enhanced by iron-binding. The iron-bound form is redox-active and can function as electron carrier. Plays a role in the diphthamide biosynthesis, a post-translational modification of histidine which occurs in translation elongation factor 2 (EEF2) (By similarity).
Member: 2-(3-amino-3-carboxypropyl)histidine synthase subunit 1, gene DPH1, UniProt Q3SYT1, EC 2.5.1.108
  L-histidyl-[translation elongation factor 2] + S-adenosyl-L-methionine = 2-[(3S)-amino-3-carboxypropyl]-L-histidyl-[translation elongation factor 2] + S-methyl-5'-thioadenosine + H(+) [RHEA:36783]
  Cofactors: [4Fe-4S] cluster
  Location: Nucleus. Cytoplasm
Member: 2-(3-amino-3-carboxypropyl)histidine synthase subunit 2, gene DPH2, UniProt Q08DM2
  Cofactors: [4Fe-4S] cluster
  Function: Required for the first step of diphthamide biosynthesis, a post-translational modification of histidine which occurs in elongation factor 2 (By similarity). DPH1 and DPH2 transfer a 3-amino-3-carboxypropyl (ACP) group from S-adenosyl-L-methionine (SAM) to a histidine residue, the reaction is assisted by a reduction system comprising DPH3 and a NADH-dependent reductase (By similarity). Facilitates the reduction of the catalytic iron-sulfur cluster found in the DPH1 subunit (By similarity).
  Evidence for the pathway: curator inference
Member: Diphthamide biosynthesis protein 3, gene DPH3, UniProt Q1LZC9
  [3Fe-4S](1+)-[protein] + Fe(2+)-[Dph3] = [3Fe-4S](0)-[protein] + Fe(3+)-[Dph3] [RHEA:71235]
  2 [3Fe-4S](0)-[protein] + 2 Fe(2+)-[Dph3] + NADH = 2 [4Fe-4S](1+)-[protein] + 2 [Dph3] + NAD(+) + H(+) [RHEA:71239]
  Cofactors: Fe(2+)
  Location: Cytoplasm. Nucleus
  Function: Required for the first step of diphthamide biosynthesis, a post-translational modification of histidine which occurs in elongation factor 2. DPH1 and DPH2 transfer a 3-amino-3-carboxypropyl (ACP) group from S-adenosyl-L-methionine (SAM) to a histidine residue, the reaction is assisted by a reduction system comprising DPH3 and a NADH-dependent reductase. Acts as an electron donor to reduce the Fe-S cluster in DPH1-DPH2 keeping the [4Fe-4S] clusters in the active and reduced state. Restores iron to DPH1-DPH2 iron-sulfur clusters which have degraded from [4Fe-4S] to [3Fe-4S] by donating an iron atom to reform [4Fe-4S] clusters, in a manner dependent on the presence of elongation factor 2 and SAM. Associates with the elongator complex and is required for tRNA Wobble base modifications mediated by the elongator complex. The elongator complex is required for multiple tRNA modifications, including mcm5U (5-methoxycarbonylmethyl uridine), mcm5s 2U (5-methoxycarbonylmethyl-2-thiouridine), and ncm5U (5-carbamoylmethyl uridine).
  Evidence for the pathway: curator inference
Member: Diphthine methyl ester synthase, gene DPH5, UniProt Q5E982, EC 2.1.1.314
  2-[(3S)-amino-3-carboxypropyl]-L-histidyl-[translation elongation factor 2] + 4 S-adenosyl-L-methionine = diphthine methyl ester-[translation elongation factor 2] + 4 S-adenosyl-L-homocysteine + 3 H(+) [RHEA:42652]
Member: Diphthine--ammonia ligase, gene DPH6, UniProt Q2HJF5, EC 6.3.1.14
  diphthine-[translation elongation factor 2] + NH4(+) + ATP = diphthamide-[translation elongation factor 2] + AMP + diphosphate + H(+) [RHEA:19753]
  Function: Amidase that catalyzes the last step of diphthamide biosynthesis using ammonium and ATP. Diphthamide biosynthesis consists in the conversion of an L-histidine residue in the translation elongation factor eEF-2 (EEF2) to diphthamide (By similarity).
